Candidate Homo sapiens genes, from OCR of the figure and alias matching: CD4, CCL2, CCR2, CCL5, CCR5
Candidate Mus musculus genes, from OCR of the figure and alias matching: Cd4, Ccl2, Ccr2, Ccl5, Ccr5

Caption: Schematic diagram of the role of HucMSCs in MI. Intramyocardial injection of HucMSCs upregulated the CD4+FoxP3+ Tregs and contributed to the migration of CD4+ T cells into the injured heart via CCL5/CCR5 pathway. MI myocardiac infarct; N.S normal saline; HucMSCs Human umbilical cord-derived mesenchymal stem cells; Tregs regulatory T cells; CCL C–C Motif Chemokine Ligand; CCR C–C Motif Chemokine receptor
Paper: Intramyocardial injected human umbilical cord-derived mesenchymal stem cells (HucMSCs) contribute to the recovery of cardiac function and the migration of CD4+ T cells into the infarcted heart via CCL5/CCR5 signaling. Jing Liu, et al. Stem Cell Res Ther. 2022;13:247. PMC9188247, F8
Pathway figure: Intramyocardial injected human umbilical cord-derived mesenchymal stem cells (HucMSCs) contribute to the recovery of cardiac function and the migration of CD4+ T cells into the infarcted heart via CCL5/CCR5 signaling
